Candidate Homo sapiens genes, from OCR of the figure and alias matching: PINK1, SNCA, VPS35, LRRK2, SORL1, AP2S1, ATP13A2

Caption: Molecular defects in the autophagy–lysosomal pathway associated with Alzheimer’s and Parkinson’s diseases. A subset of genes—including AP2S1, SORL1, APOE4, PSEN1, TMEM175, LRRK2, VPS35, ATP13A2, GBA, SNCA, PICALM, PINK1, and Parkin—has been implicated in Alzheimer’s or Parkinson’s disease. Those genes are involved in the autophagy–lysosomal pathway and participate at distinct stages of the autophagic process, where their functional disruption contributes to disease-specific neurodegenerative mechanisms. The proposed sites of action for each gene corresponding to the particular pathological context of the associated disorder are indicated
Paper: Autophagy–Lysosome Pathway Dysfunction in Neurodegeneration and Cancer: Mechanisms and Therapeutic Opportunities. Mingyang Du, et al. Int J Mol Sci. 2026 Jan;27(1). PMC12786279, F3
Pathway figure: Molecular defects in the autophagy–lysosomal pathway associated with Alzheimer’s and Parkinson’s diseases
